Possible Homo sapiens genes, matched automatically to the figure's text: WDTC1, OFCC1

Caption: The glycolytic pathway and the 10 enzymatic steps that break down one molecule of glucose into two trios molecules, ending with pyruvate (aerobically) or, with an 11th step, lactate (anaerobically). This dogmatic configuration has guided scientists and science students ever since it was elucidated in 1940.
Paper: Glycolysis Paradigm Shift Dictates a Reevaluation of Glucose and Oxygen Metabolic Rates of Activated Neural Tissue. Avital Schurr. Front Neurosci. 2018;12:700. PMC6192285, F1
Pathway figure: The glycolytic pathway and the 10 enzymatic steps that break down one molecule of glucose into two trios molecules, ending with pyruvate (aerobically) or, with an 11th step, lactate (anaerobically)
